CDK5 (Homo sapiens): relations recorded in HumanCyc
Pathway Commons derived these pairs by rule from the database's reactions. Any PMIDs belong to those reactions, and may not test the pair.

CDK5 catalyses a step that follows the step catalysed by OGA [PMID 11788610].